MicroRNAs involved in the pathogenesis of TAO
Epigenetics effect on pathogenesis of thyroid-associated ophthalmopathy. Jia-Min Cao, et al. Int J Ophthalmol. 2021;14(9):1441-1448. PMC8403864, F1

miR146-a: 1) inhibits TGF-β signaling; 2) decreases collagen Iα, fibronectin and α-SMA; 3) decreases Smad4 and TRAF6; 4) promotes fibroblast mitosis and proliferation while suppressing apoptosis; 5) increases or decreases IL-6; 6) inhibits the differentiation of Th1 and proliferation of T cells. miR-21: 1) activates TGF-β/Smad signaling; 2) increases α-SMA; 3) promotes proliferation and development of orbital fibroblasts; 4) decreases apoptosis. miR-29: 1) inhibits wnt3α/β-catenin signaling pathway; 2) decreases collagen Iα; 3) inhibits proliferation. miR-155: 1) inhibits TLR4/NF-κB pathway. miR-96 and miR-183: 1) increases Akt phosphorylation; 2) decreases EGR-1 and phosphatase and tensin homolog (PTEN). miR-27: 1) decreases PPARγ, C/EBPα, and C/EBPβ; 2) decreases lipid droplets.
